A drug

Properties
- Component: Formalin, Guaiacol

Efficacy
- Disinfectant

Name of this drug: Formalin and Guaiacol
KEGG drug D04846
Also called: Formalin-guaiacol FG (TN)

Classification
- Therapeutic category of drugs in Japan > 2  Agents affecting individual organs > 27  Dental preparations > 273  Analgesics and sedatives > 2730  Analgesics and sedatives

Comment
- Therapeutic category: 2730
- Product: D04846<JP>

Cross-references
- PubChem: 17398193
- » Japanese version   » Back
